Regulator: SOX10 (SRY-box transcription factor 10)
Organism: Homo sapiens
Source: CollecTRI2
Regulator class: DNA-binding transcription factor
Content: signed links from curated resources and from text mining of abstracts (ExTRI2); counts in brackets are statements of an increase or a decrease

Activated targets (52):
- MYRF (myelin regulatory factor): ExTRI2 (2 up, 0 down); PMID 25680202, 24204311, 31081019, 25974668
- POU3F1 (POU class 3 homeobox 1): ExTRI2 (2 up, 0 down); PMID 22814607, 21653862, 23874858
- ERBB3 (erb-b2 receptor tyrosine kinase 3): ExTRI2, GEREDB (2 up, 0 down); PMID 11156606, 16896310, 16036108, 27391157, 32757877
- PMP22 (peripheral myelin protein 22): ExTRI2, TRRUST (3 up, 0 down); PMID 11734543, 21411665, 22180461, 27288457
- ASCL1 (achaete-scute family bHLH transcription factor 1): ExTRI2, DoRothEA_A; PMID 12691661
- SAMMSON (survival associated mitochondrial melanoma specific oncogenic non-coding RNA): ExTRI2; PMID 34087780, 27008969
- NES (nestin): TRRUST, GEREDB, NTNU Curated (3 up, 0 down); PMID 19845757, 18923447
- CEACAM1 (CEA cell adhesion molecule 1): ExTRI2 (2 up, 0 down); PMID 36437876, 34879275, 36974807
- FRZB (frizzled related protein): ExTRI2; PMID 30256452
- KITLG (KIT ligand): ExTRI2; PMID 32914934
- MET (MET proto-oncogene, receptor tyrosine kinase): GEREDB; PMID 20067553
- UGT8 (UDP glycosyltransferase 8): ExTRI2; PMID 29728441
- CXCL10 (C-X-C motif chemokine ligand 10): ExTRI2; PMID 34593622
- FOS (Fos proto-oncogene, AP-1 transcription factor subunit): ExTRI2; PMID 29447134
- DUSP15 (dual specificity phosphatase 15): ExTRI2; PMID 27532821
- GJC2 (gap junction protein gamma 2): ExTRI2, TRRUST, TFactS, GEREDB, NTNU Curated, DoRothEA_A (5 up, 0 down); PMID 20695017, 20100814, 16822525, 24374284
- AMH (anti-Mullerian hormone): ExTRI2; PMID 27611740
- RNF125 (ring finger protein 125): ExTRI2; PMID 26027934
- EDNRB (endothelin receptor type B): ExTRI2, TRRUST, TFactS, GEREDB, DoRothEA_A (8 up, 0 down); PMID 16623715, 20100814, 16412618, 16921166, 28063956, 15170213, 31313802, 27663687
- MAPK1 (mitogen-activated protein kinase 1): ExTRI2; PMID 29447134
- EGR2 (early growth response 2): ExTRI2, GEREDB, DoRothEA_A (13 up, 0 down); PMID 19922439, 12538520, 22814607, 17325040, 16311519, 22492709, 23413263, 21653862 and 5 more
- FABP7 (fatty acid binding protein 7): ExTRI2; PMID 24760871
- COL2A1 (collagen type II alpha 1 chain): ExTRI2, GEREDB (3 up, 0 down); PMID 17026712
- DEPDC1B (DEP domain containing 1B): ExTRI2; PMID 37191806, 35088579
- GRIN1 (glutamate ionotropic receptor NMDA type subunit 1): ExTRI2; PMID 29447134
- SLTM (SAFB like transcription modulator): ExTRI2; PMID 20067553, 28258492
- S100B (S100 calcium binding protein B): ExTRI2 (3 up, 0 down); PMID 25536222
- MBP (myelin basic protein): ExTRI2, TRRUST, NTNU Curated, DoRothEA_A (14 up, 0 down); PMID 11734543, 12643284, 23874858, 15523643, 38218078, 18634568, 37813042
- CMTM7 (CKLF like MARVEL transmembrane domain containing 7): ExTRI2 (2 up, 0 down); PMID 30392914
- GJA3 (gap junction protein alpha 3): ExTRI2; PMID 28066889
- MCM5 (minichromosome maintenance complex component 5): ExTRI2 (4 up, 0 down); PMID 27955842
- CD19 (CD19 molecule): ExTRI2 (2 up, 0 down); PMID 11044731, 10559384, 10771000
- MIR338 (microRNA 338): ExTRI2; PMID 28370559, 22064487
- NKX2-2 (NK2 homeobox 2): ExTRI2, GEREDB (3 up, 1 down); PMID 17098222, 25680202, 29500351
- TYR (tyrosinase): ExTRI2, GEREDB, NTNU Curated, DoRothEA_A (4 up, 1 down); PMID 16757562, 17516925, 17702866, 30809299, 22391242
- RET (ret proto-oncogene): ExTRI2, TRRUST, TFactS, DoRothEA_A (10 up, 0 down); PMID 20977903, 14523991, 20100814, 11032856, 21677782, 19853745, 11734543, 31313802 and 6 more
- BAHCC1 (BAH domain and coiled-coil containing 1): ExTRI2; PMID 37924516
- RUNX1 (RUNX family transcription factor 1): ExTRI2; PMID 19544468
- NEDD9 (neural precursor cell expressed, developmentally down-regulated 9): ExTRI2 (2 up, 0 down); PMID 29084958, 30642390
- OLIG1 (oligodendrocyte transcription factor 1): ExTRI2; PMID 25680202
- COL11A2 (collagen type XI alpha 2 chain): ExTRI2, TRRUST, DoRothEA_A (2 up, 0 down); PMID 12783851
- GPX4 (glutathione peroxidase 4): ExTRI2; PMID 36919939
- CDH19 (cadherin 19): ExTRI2; PMID 34425092, 34627857
- DCT (dopachrome tautomerase): ExTRI2, TFactS, DoRothEA_A (11 up, 3 down); PMID 1999537, 17702866, 11543611, 12036907, 14706856, 15250937, 16029420, 16857183 and 2 more
- MEF2C (myocyte enhancer factor 2C): ExTRI2; PMID 21610032
- MPZ (myelin protein zero): ExTRI2, TRRUST, TFactS, GEREDB, NTNU Curated, DoRothEA_A (12 up, 0 down); PMID 21179557, 20100814, 18634568, 23874858, 10931919, 16373334, 19487693, 23413263 and 1 more
- FOXD3 (forkhead box D3): ExTRI2 (2 up, 0 down); PMID 29295999, 21908409
- CD274 (CD274 molecule): ExTRI2 (2 up, 0 down); PMID 36974807, 34728538
- MITF (melanocyte inducing transcription factor): ExTRI2, TRRUST, TFactS, NTNU Curated, DoRothEA_A (30 up, 4 down); PMID 16921166, 16494873, 10938265, 19026785, 20100814, 12944398, 12668617, 10942418 and 21 more
- TNFRSF14 (TNF receptor superfamily member 14): ExTRI2; PMID 36974807
- GAPDHS (glyceraldehyde-3-phosphate dehydrogenase, spermatogenic): ExTRI2; PMID 34249897
- MIA (MIA SH3 domain containing): ExTRI2, TRRUST; PMID 12783851, 24608986, 26461473

Repressed targets (30):
- ACSL4 (acyl-CoA synthetase long chain family member 4): ExTRI2; PMID 36919939
- AQP3 (aquaporin 3 (Gill blood group)): ExTRI2; PMID 36343245
- BDNF (brain derived neurotrophic factor): ExTRI2; PMID 20626560
- BIRC3 (baculoviral IAP repeat containing 3): ExTRI2 (0 up, 4 down); PMID 37343247
- CDKN1A (cyclin dependent kinase inhibitor 1A): ExTRI2 (0 up, 2 down); PMID 30642390, 22064487
- CNTF (ciliary neurotrophic factor): ExTRI2, GEREDB, NTNU Curated (2 up, 1 down); PMID 16684879
- COL18A1 (collagen type XVIII alpha 1 chain): ExTRI2; PMID 34849139
- EGFR (epidermal growth factor receptor): ExTRI2 (1 up, 2 down); PMID 24670642, 34725188
- GATA3 (GATA binding protein 3): ExTRI2; PMID 34426786, 31924335
- GJB1 (gap junction protein beta 1): ExTRI2, TRRUST, TFactS, DoRothEA_A (5 up, 3 down); PMID 15470753, 16494873, 21918739, 11734543, 20100814, 16822525, 16373087
- GJB2 (gap junction protein beta 2): ExTRI2 (0 up, 2 down); PMID 26232528, 24333301
- GPNMB (glycoprotein nmb): ExTRI2; PMID 18983539
- IGFBP5 (insulin like growth factor binding protein 5): ExTRI2; PMID 31881017
- IRF1 (interferon regulatory factor 1): ExTRI2 (1 up, 1 down); PMID 34728538
- IRF4 (interferon regulatory factor 4): ExTRI2; PMID 34728538
- KIT (KIT proto-oncogene, receptor tyrosine kinase): ExTRI2 (1 up, 1 down); PMID 11543611
- LACTB (lactamase beta): ExTRI2; PMID 33675985
- LAMB3 (laminin subunit beta 3): ExTRI2 (0 up, 2 down); PMID 38102338
- MEN1 (menin 1): ExTRI2; PMID 35835391
- MIR204 (microRNA 204): ExTRI2; PMID 32176386
- NGFR (nerve growth factor receptor): ExTRI2; PMID 28107504
- OLIG2 (oligodendrocyte transcription factor 2): ExTRI2 (1 up, 1 down); PMID 25680202, 17098222, 29500351, 25974668
- PDGFRB (platelet derived growth factor receptor beta): ExTRI2 (0 up, 3 down); PMID 23413263, 24670642
- PHOX2B (paired like homeobox 2B): ExTRI2, NTNU Curated (1 up, 2 down); PMID 23555309, 12691661
- SH3KBP1 (SH3 domain containing kinase binding protein 1): ExTRI2 (1 up, 1 down); PMID 22037207
- SOX2 (SRY-box transcription factor 2): ExTRI2; PMID 25241747
- SOX9 (SRY-box transcription factor 9): ExTRI2 (1 up, 2 down); PMID 28370559, 25241747, 24715709, 19933217, 20530484
- SUFU (SUFU negative regulator of hedgehog signaling): ExTRI2 (0 up, 2 down); PMID 21098272
- TCF7L2 (transcription factor 7 like 2): ExTRI2; PMID 30730593
- TWIST2 (twist family bHLH transcription factor 2): ExTRI2; PMID 20730114

Targets with no sign in the literature, given a positive sign by the database's default rules (53):
- ARPC1A (actin related protein 2/3 complex subunit 1A): ExTRI2; PMID 32770939
- BEST1 (bestrophin 1): ExTRI2, NTNU Curated; PMID 20530484
- BMP2 (bone morphogenetic protein 2): ExTRI2; PMID 34426786
- CALB2 (calbindin 2): ExTRI2; PMID 25844395
- CHN2 (chimerin 2): ExTRI2; PMID 32770939
- CHRNB4 (cholinergic receptor nicotinic beta 4 subunit): TFactS
- CTNNB1 (catenin beta 1): ExTRI2; PMID 28258492
- DDR1 (discoidin domain receptor tyrosine kinase 1): ExTRI2; PMID 32770939
- DHH (desert hedgehog signaling molecule): ExTRI2; PMID 24715709
- DIRC3 (disrupted in renal carcinoma 3): ExTRI2; PMID 31881017
- DLC1 (DLC1 Rho GTPase activating protein): ExTRI2; PMID 29084958
- FBXO9 (F-box protein 9): ExTRI2; PMID 32029586
- GAPDH (glyceraldehyde-3-phosphate dehydrogenase): ExTRI2; PMID 34249897
- GAS7 (growth arrest specific 7): ExTRI2; PMID 32770939
- GBX2 (gastrulation brain homeobox 2): ExTRI2; PMID 34426786
- GLTP (glycolipid transfer protein): ExTRI2; PMID 37191854
- JAG1 (jagged canonical Notch ligand 1): ExTRI2, NTNU Curated; PMID 19748502
- KLF6 (KLF transcription factor 6): ExTRI2; PMID 35621105
- KRT23 (keratin 23): ExTRI2; PMID 36353580
- L1CAM (L1 cell adhesion molecule): ExTRI2, GEREDB; PMID 20696247
- LAMA1 (laminin subunit alpha 1): ExTRI2; PMID 28983681
- LGR5 (leucine rich repeat containing G protein-coupled receptor 5): ExTRI2; PMID 34426786
- LMTK1 (lemur tail kinase 1): ExTRI2; PMID 22064487
- MAG (myelin associated glycoprotein): ExTRI2, TFactS, NTNU Curated, DoRothEA_A; PMID 20100814, 17325040, 18634568
- MC1R (melanocortin 1 receptor): ExTRI2; PMID 22363655
- MIR335 (microRNA 335): ExTRI2; PMID 28370559
- MLANA (melan-A): ExTRI2; PMID 37628992
- MMP14 (matrix metallopeptidase 14): ExTRI2; PMID 37162337
- MTMR2 (myotubularin related protein 2): ExTRI2; PMID 27466180
- NCCRP1 (NCCRP1, F-box associated domain containing): ExTRI2; PMID 36353580
- NEUROG2 (neurogenin 2): ExTRI2; PMID 32029586
- NOS1 (nitric oxide synthase 1): ExTRI2; PMID 25844395
- PAX3 (paired box 3): ExTRI2; PMID 24715709
- PDGFRA (platelet derived growth factor receptor alpha): ExTRI2, DoRothEA_A; PMID 28852847
- PLP1 (proteolipid protein 1): DoRothEA_A
- PMEL (premelanosome protein): ExTRI2; PMID 37628992
- PMP2 (peripheral myelin protein 2): ExTRI2; PMID 30506895
- PRX (periaxin): ExTRI2; PMID 18634568
- PTN (pleiotrophin): ExTRI2, HTRI; PMID 18786246
- RAB7B (RAB7B, member RAS oncogene family): ExTRI2; PMID 25185197, 24981740
- SEMA3A (semaphorin 3A): ExTRI2; PMID 28013333, 29224790
- SH3TC2 (SH3 domain and tetratricopeptide repeats 2): ExTRI2; PMID 24833716
- SIPA1L2 (signal induced proliferation associated 1 like 2): ExTRI2; PMID 30706531
- SMARCA4 (SWI/SNF related BAF chromatin remodeling complex subunit ATPase 4): ExTRI2; PMID 36317703
- SMPD3 (sphingomyelin phosphodiesterase 3): ExTRI2; PMID 38052296
- SOD3 (superoxide dismutase 3): HTRI; PMID 18786246
- SOX10 (SRY-box transcription factor 10): HTRI; PMID 18786246
- SOX6 (SRY-box transcription factor 6): ExTRI2, DoRothEA_A; PMID 27821050
- SOX8 (SRY-box transcription factor 8): ExTRI2; PMID 24715709, 20530484
- ST8SIA2 (ST8 alpha-N-acetyl-neuraminide alpha-2,8-sialyltransferase 2): ExTRI2; PMID 16036108
- TYRP1 (tyrosinase related protein 1): ExTRI2; PMID 28431046
- ZFP91 (ZFP91 zinc finger protein, atypical E3 ubiquitin ligase): TFactS; PMID 20100814
- ZNF276 (zinc finger protein 276): ExTRI2; PMID 35137157
